FHL2 (Homo sapiens): relations recorded in PhosphoSitePlus

FHL2 has its phosphorylation controlled by ABL1 [PMID 33932144].